Organism: Homo sapiens

Subunits:
Nuclear transcription factor Y subunit alpha (NFYA, UniProt P23511). Component of the sequence-specific heterotrimeric transcription factor (NF-Y) which specifically recognizes a 5'-CCAAT-3' box motif found in the promoters of its target genes. NF-Y can function as both an activator and a repressor, depending on its interacting cofactors. NF-YA positively regulates the transcription of the core clock component ARNTL/BMAL1.
Nuclear transcription factor Y subunit beta (NFYB, UniProt P25208). Component of the sequence-specific heterotrimeric transcription factor (NF-Y) which specifically recognizes a 5'-CCAAT-3' box motif found in the promoters of its target genes. NF-Y can function as both an activator and a repressor, depending on its interacting cofactors.
Nuclear transcription factor Y subunit gamma (NFYC, UniProt Q13952). Component of the sequence-specific heterotrimeric transcription factor (NF-Y) which specifically recognizes a 5'-CCAAT-3' box motif found in the promoters of its target genes. NF-Y can function as both an activator and a repressor, depending on its interacting cofactors.

Enzyme or complex: CBF-DNA complex